Pathway figure: Models depicting consequences of PNH-related mutations on NEDD4L stability and PI3K/Akt/mTOR and TGFB/Smad pathways
Paper: Mutations in the HECT domain of NEDD4L lead to AKT/mTOR pathway deregulation and cause periventricular nodular heterotopia. Loïc Broix, et al. Nat Genet. 2016 Nov;48(11):1349-1358. PMC5086093, Figure 7
Text mining of the figure suggests these Homo sapiens genes: NEDD4L, C2, DAB1, PDK1, SMAD2, SMAD3, TSC2, TSC1, RHEB

Caption: Models depicting consequences of PNH-related mutations on NEDD4L stability and PI3K/Akt/mTOR and TGF-β/Smad pathways. (a) WT NEDD4L (on the left) is shown in its closed and inactive conformation, and NEDD4L mutant (on the right) with an alteration in the HECT domain predicted to lead to conformation changes that favours transition from inactive to open active state and triggers auto-ubiquitination and degradation. (b) Overview of observed deregulations in basal conditions resulting from an excess of WT NEDD4L (on the left) and expression PNH-related NEDD4L mutants (on the right). Red contours indicate deregulated proteins and dotted arrows depict indirect and poorly understood relations between partners of signaling pathways.
